SIRT3
Organism: Homo sapiens
Modification: deacetylation
Protein name: NAD-dependent protein deacetylase sirtuin-3, mitochondrial

Substrates and sites (the sources may list a subunit or partner of the modifying enzyme):
1. CYP11A1: Lys148 [SIGNOR; PMID 22585829]; Lys149 [SIGNOR; PMID 22585829]
2. IDH2: Lys413 [SIGNOR; PMID 22416140]
3. PDHA1: Lys321 [SIGNOR; PMID 25152236]